Probable transaldolase (gene TAL, UniProt Q6G1W4, HMDBP12991)

Organism: Bartonella henselae str. Houston-1
EC: 2.2.1.2
Specific function: Transaldolase is important for the balance of metabolites in the pentose-phosphate pathway.
Domains: Transaldolase (PF00923)

Associated metabolites
D-Erythrose

Pathways
Biosynthesis of amino acids (map01230); Biosynthesis of secondary metabolites (map01110); Carbon metabolism (map01200); Microbial metabolism in diverse environments (map01120); Pentose phosphate pathway (map00030)

Gene Ontology
Biological process: pentose-phosphate shunt; carbohydrate metabolic process
Cellular component: cytoplasm
Molecular function: sedoheptulose-7-phosphate:D-glyceraldehyde-3-phosphate glyceronetransferase activity; aldehyde-lyase activity

References
PMID 15210978